Curated chemical-gene interactions, Comparative Toxicogenomics Database
Organism: Bos taurus

Interactions in context:
- the compound inhibits the reaction [Nicotine results in increased expression of PENK mRNA] (PMID 2229066, 2435729)

Compound: Gallopamil (MeSH D005711)
